Curated chemical-gene interactions, Comparative Toxicogenomics Database
Organism: Cricetulus griseus

Effects on cell and tissue processes:
- the compound results in increased positive regulation of apoptotic DNA fragmentation, in CHO Cells (PMID 9727944)
- the compound results in increased positive regulation of cellular pH reduction, in CHO Cells (PMID 9727944)
- the compound affects regulation of glycolytic process, in CHO Cells (PMID 9727944)
- [the compound affects regulation of glycolytic process] which results in increased abundance of fructose-1,6-diphosphate, in CHO Cells (PMID 9727944)

Compound: Ceramides (MeSH D002518)
